Organism: Bordetella parapertussis (strain 12822 / ATCC BAA-587 / NCTC 13253)

Member: 7-cyano-7-deazaguanine synthase, gene queC (BPP0419), UniProt Q7WCA8, EC 6.3.4.20
  7-carboxy-7-carbaguanine + NH4(+) + 2 ATP => 7-cyano-7-carbaguanine + 2 AMP + 2 diphosphate + 2 H(+) [RHEA:27982]
  7-carboxy-7-carbaguanine + ATP + H(+) => 7-carboxyadenylyl-7-carbaguanine + diphosphate [RHEA:85175]
  7-carboxyadenylyl-7-carbaguanine + NH4(+) => 7-amido-7-carbaguanine + AMP + 2 H(+) [RHEA:85179]
  7-amido-7-carbaguanine + ATP => 7-iminomethyladenylyl-7-carbaguanine + diphosphate [RHEA:85183]
  7-iminomethyladenylyl-7-carbaguanine => 7-cyano-7-carbaguanine + AMP + H(+) [RHEA:85187]
  Cofactors: Zn(2+)
  Evidence for the pathway: by sequence model

Pathway: 7-cyano-7-deazaguanine biosynthesis (purine metabolism) in Bordetella parapertussis (strain 12822 / ATCC BAA-587 / NCTC 13253).
